tryptophan synthesis in an organism that the file does not name
Subsystem of OptFlux repository model iJK849, a genome-scale metabolic model of an organism that the file does not name. It holds 1 reaction.

1. tryptophan synthase (TRPIND)
   ser + ind -> trp + H2O  (cytosol)